Regulon: LldR regulon
Organism: Kocuria rhizophila DC2201
Source: RegPrecise 3
Regulator type: Transcription factor
Size: 5 genes in 2 operons
Method: comparative genomics reconstruction; positions are relative to the first gene's start codon
Biological process: Lactate utilization
Effector: L-lactate
Regulator family: GntR/Others
Regulator locus tag: KRH_04340, KRH_04840
Regulog: LldR - Micrococcineae

Regulated operons:
- lldE-lldF-lldG. Sites: AGTGGTCAGACCACA at -223 (score 5.8); AGTGGTCCGACCACA at -209 (score 5.6); CCTGGTCTGGCCACA at -68 (score 4.3). Genes: lldE (KRH_04360): L-lactate dehydrogenase, Fe-S oxidoreductase subunit LldE; lldF (KRH_04370): L-lactate dehydrogenase, Iron-sulfur cluster-binding subunit LldF; lldG (KRH_04380): L-lactate dehydrogenase, subunit LldG.
- lldP2-lldR. Sites: TGTGGCCAGACCAGG at -273 (score 4.3); TGTGGTCGGACCACT at -132 (score 5.6); TGTGGTCTGACCACT at -118 (score 5.8). Genes: lldP2 (KRH_04350): L-lactate permease; lldR (KRH_04340): Lactate-responsive regulator LldR in Actinobacteria, GntR family.
